MNXR142691: SA biomass 3 without ions

Reaction: 20000 ADP + 20000 phosphate = BIOMASS + 4.01 GMP + 2.2 CMP + 2.39 UMP + 6.6 L-alanine + 1.22 N-acetyl-alpha-D-glucosamine 1-phosphate + 0.38 N-acetyl-D-glucosamine + 5.21 L-leucine + 1.78 UDP-N-acetyl-alpha-D-muramate + 1.45 L-histidine + 4.48 L-asparagine + 2.12 L-proline + 5.3 Glucosyl Phosphoglycerol (SA) + 0.23 D-Glucosamine 1-phosphate + 0.38 D-glucose + 5.45 L-lysine + 4.48 L-aspartate + 2.54 L-threonine + 4.12 L-valine + 0.73 dTMP + 0.53 dCMP + 3.51 glycine + 8.72 L-glutamine + 20000 ATP + 0.76 dAMP + 0.012068 Diglucosyl-diacylglycerol (SA) + 2.86 Minor teichoic acid (acetylgalactosamine glucose phosphate, n=30) + 0.01 Phosphatidylananine SA + 0.01 Phosphatidylglycine SA + 0.01 Phosphatidylleucine SA + 0.15 Phosphatidyllysine SA + 1.27 (2S,6S)-2,6-diaminopimelate + 3.11 AMP + 4.06 L-isoleucine + 0.6 dGMP + 2.6 L-serine + 0.79 L-cysteine + 1.94 L-methionine + 3.88 L-arginine + 9.68 L-glutamate + 1.27 L-tryptophan + 3.33 L-phenylalanine + 2.3 L-tyrosine + 2.31 Phosphatidylglycerol (Ecoli) + 0.42 1,2-Diacylglycerol (E.coli) + 2.51 Cardiolipin (Ecoli) + 0.89 Phosphatidylethanolamine (ecoli) + 0.01 SA Free Fatty Acids + 20000 H2O
Not balanced or not checked.
Compounds:
- ADP (MNXM40333; chebi:456216), C10H12N5O10P2, charge -3, SMILES NC1=NC=NC2=C1N=CN2[C@@H]1O[C@H](COP(=O)([O-])OP(=O)([O-])[O-])[C@@H](O)[C@H]1O
- phosphate (MNXM9; chebi:43474), HO4P, charge -2, SMILES [H]OP(=O)([O-])[O-]
- BIOMASS (BIOMASS; mnx:BIOMASS)
- GMP (MNXM1101285; chebi:58115), C10H12N5O8P, charge -2, SMILES NC1=NC2=C(N=CN2[C@@H]2O[C@H](COP(=O)([O-])[O-])[C@@H](O)[C@H]2O)C(=O)N1
- CMP (MNXM1103302; chebi:60377), C9H12N3O8P, charge -2, SMILES NC1=NC(=O)N([C@@H]2O[C@H](COP(=O)([O-])[O-])[C@@H](O)[C@H]2O)C=C1
- UMP (MNXM1104823; chebi:57865), C9H11N2O9P, charge -2, SMILES O=C1C=CN([C@@H]2O[C@H](COP(=O)([O-])[O-])[C@@H](O)[C@H]2O)C(=O)N1
- L-alanine (MNXM1105732; chebi:57972), C3H7NO2, charge 0, SMILES C[C@H]([NH3+])C(=O)[O-]
- N-acetyl-alpha-D-glucosamine 1-phosphate (MNXM1105798; chebi:57776), C8H14NO9P, charge -2, SMILES CC(=O)N[C@H]1[C@@H](OP(=O)([O-])[O-])O[C@H](CO)[C@@H](O)[C@@H]1O
- N-acetyl-D-glucosamine (MNXM1105935; chebi:506227), C8H15NO6, charge 0, SMILES CC(=O)N[C@H]1C(O)O[C@H](CO)[C@@H](O)[C@@H]1O
- L-leucine (MNXM1106761; chebi:57427), C6H13NO2, charge 0, SMILES CC(C)C[C@H]([NH3+])C(=O)[O-]
- UDP-N-acetyl-alpha-D-muramate (MNXM1107410; chebi:70757), C20H28N3O19P2, charge -3, SMILES CC(=O)N[C@H]1[C@@H](OP(=O)([O-])OP(=O)([O-])OC[C@H]2O[C@@H](N3C=CC(=O)NC3=O)[C@H](O)[C@@H]2O)O[C@H](CO)[C@@H](O)[C@@H]1O[C@H](C)C(=O)[O-]
- L-histidine (MNXM1107769; chebi:57595), C6H9N3O2, charge 0, SMILES [NH3+][C@@H](CC1=CNC=N1)C(=O)[O-]
- L-asparagine (MNXM1107821; chebi:58048), C4H8N2O3, charge 0, SMILES NC(=O)C[C@H]([NH3+])C(=O)[O-]
- L-proline (MNXM114; chebi:60039), C5H9NO2, charge 0, SMILES O=C([O-])[C@@H]1CCC[NH2+]1
- Glucosyl Phosphoglycerol (SA) (MNXM11696; biggM:glcp_SA)
- D-Glucosamine 1-phosphate (MNXM1364051; biggM:gam1p), C6H14NO8P, charge 0, SMILES [NH3+]C1C(OP(=O)([O-])O)OC(CO)C(O)C1O
- D-glucose (MNXM1364061; chebi:4167), C6H12O6, charge 0, SMILES OC[C@H]1OC(O)[C@H](O)[C@@H](O)[C@@H]1O
- L-lysine (MNXM1364268; chebi:32551), C6H15N2O2, charge 1, SMILES [NH3+]CCCC[C@H]([NH3+])C(=O)[O-]
- L-aspartate (MNXM1364497; chebi:29991), C4H6NO4, charge -1, SMILES [NH3+][C@@H](CC(=O)[O-])C(=O)[O-]
- L-threonine (MNXM142; chebi:57926), C4H9NO3, charge 0, SMILES C[C@@H](O)[C@H]([NH3+])C(=O)[O-]
- L-valine (MNXM199; chebi:57762), C5H11NO2, charge 0, SMILES CC(C)[C@H]([NH3+])C(=O)[O-]
- dTMP (MNXM257; chebi:63528), C10H13N2O8P, charge -2, SMILES CC1=CN([C@H]2C[C@H](O)[C@@H](COP(=O)([O-])[O-])O2)C(=O)NC1=O
- dCMP (MNXM266; chebi:57566), C9H12N3O7P, charge -2, SMILES NC1=NC(=O)N([C@H]2C[C@H](O)[C@@H](COP(=O)([O-])[O-])O2)C=C1
- glycine (MNXM29; chebi:57305), C2H5NO2, charge 0, SMILES [NH3+]CC(=O)[O-]
- L-glutamine (MNXM37; chebi:58359), C5H10N2O3, charge 0, SMILES NC(=O)CC[C@H]([NH3+])C(=O)[O-]
- ATP (MNXM3; chebi:30616), C10H12N5O13P3, charge -4, SMILES NC1=NC=NC2=C1N=CN2[C@@H]1O[C@H](COP(=O)([O-])OP(=O)([O-])OP(=O)([O-])[O-])[C@@H](O)[C@H]1O
- dAMP (MNXM432; chebi:58245), C10H12N5O6P, charge -2, SMILES NC1=NC=NC2=C1N=CN2[C@H]1C[C@H](O)[C@@H](COP(=O)([O-])[O-])O1
- Diglucosyl-diacylglycerol (SA) (MNXM50699; biggM:dgdcg_SA)
- Minor teichoic acid (acetylgalactosamine glucose phosphate, n=30) (MNXM5305; biggM:tcam)
- Phosphatidylananine SA (MNXM6379; biggM:pala_SA)
- Phosphatidylglycine SA (MNXM6380; biggM:pgly_SA)
- Phosphatidylleucine SA (MNXM6381; biggM:pleu_SA)
- Phosphatidyllysine SA (MNXM6382; biggM:plys_SA)
- (2S,6S)-2,6-diaminopimelate (MNXM644; chebi:57609), C7H14N2O4, charge 0, SMILES [NH3+][C@@H](CCC[C@H]([NH3+])C(=O)[O-])C(=O)[O-]
- AMP (MNXM728294; chebi:456215), C10H12N5O7P, charge -2, SMILES NC1=NC=NC2=C1N=CN2[C@@H]1O[C@H](COP(=O)([O-])[O-])[C@@H](O)[C@H]1O
- L-isoleucine (MNXM728337; chebi:58045), C6H13NO2, charge 0, SMILES CC[C@H](C)[C@H]([NH3+])C(=O)[O-]
- dGMP (MNXM736654; chebi:57673), C10H12N5O7P, charge -2, SMILES NC1=NC2=C(N=CN2[C@H]2C[C@H](O)[C@@H](COP(=O)([O-])[O-])O2)C(=O)N1
- L-serine (MNXM737787; chebi:33384), C3H7NO3, charge 0, SMILES [NH3+][C@@H](CO)C(=O)[O-]
- L-cysteine (MNXM738068; chebi:35235), C3H7NO2S, charge 0, SMILES [NH3+][C@@H](CS)C(=O)[O-]
- L-methionine (MNXM738804; chebi:57844), C5H11NO2S, charge 0, SMILES CSCC[C@H]([NH3+])C(=O)[O-]
- L-arginine (MNXM739527; chebi:32682), C6H15N4O2, charge 1, SMILES NC(=[NH2+])NCCC[C@H]([NH3+])C(=O)[O-]
- L-glutamate (MNXM741173; chebi:29985), C5H8NO4, charge -1, SMILES [NH3+][C@@H](CCC(=O)[O-])C(=O)[O-]
- L-tryptophan (MNXM741553; chebi:57912), C11H12N2O2, charge 0, SMILES [NH3+][C@@H](CC1=CNC2=C1C=CC=C2)C(=O)[O-]
- L-phenylalanine (MNXM741664; chebi:58095), C9H11NO2, charge 0, SMILES [NH3+][C@@H](CC1=CC=CC=C1)C(=O)[O-]
- L-tyrosine (MNXM76; chebi:58315), C9H11NO3, charge 0, SMILES [NH3+][C@@H](CC1=CC=C(O)C=C1)C(=O)[O-]
- Phosphatidylglycerol (Ecoli) (MNXM90562; biggM:pg_EC)
- 1,2-Diacylglycerol (E.coli) (MNXM90584; biggM:12dgr_EC)
- Cardiolipin (Ecoli) (MNXM91138; biggM:clpn_EC)
- Phosphatidylethanolamine (ecoli) (MNXM91271; biggM:pe_EC)
- SA Free Fatty Acids (MNXM92650; biggM:SA_FREE_FA)
- H2O (WATER; mnx:WATER), H2O, charge 0, SMILES [H]O[H]

The same reaction in each source database:
- BiGG BIOMASS_SA_3b (SA biomass 3 without ions): 20000 ADP C10H12N5O10P2 + 20000 H+ + 20000 Phosphate = BIOMASS + 1.27 LL-2,6-Diaminoheptanedioate + 0.38 N-Acetyl-D-glucosamine + 1.22 N-Acetyl-D-glucosamine 1-phosphate + 6.6 L-Alanine + 3.11 AMP C10H12N5O7P + 3.88 L-Arginine + 4.48 L-Asparagine + 4.48 L-Aspartate + 20000 ATP C10H12N5O13P3 + 2.2 CMP C9H12N3O8P + 0.79 L-Cysteine + 0.76 DAMP C10H12N5O6P + 0.53 DCMP C9H12N3O7P + 0.6 DGMP C10H12N5O7P + 0.73 DTMP C10H13N2O8P + 0.23 D-Glucosamine 1-phosphate + 0.38 D-Glucose + 8.72 L-Glutamine + 9.68 L-Glutamate + 3.51 Glycine + 4.01 GMP C10H12N5O8P + 20000 H2O H2O + 1.45 L-Histidine + 4.06 L-Isoleucine + 5.21 L-Leucine + 5.45 L-Lysine + 1.94 L-Methionine + 3.33 L-Phenylalanine + 2.12 L-Proline + 2.6 L-Serine + 2.54 L-Threonine + 1.27 L-Tryptophan + 2.3 L-Tyrosine + 1.78 UDP-N-acetylmuramate + 2.39 UMP C9H11N2O9P + 4.12 L-Valine + 0.42 1,2-Diacylglycerol  (E.coli) + 0.01 SA Free Fatty Acids + 2.51 Cardiolipin (Ecoli) + 0.012068 Diglucosyl-diacylglycerol (SA) + 5.3 Glucosyl Phosphoglycerol (SA) + 0.01 Phosphatidylananine SA + 0.89 Phosphatidylethanolamine (ecoli) + 2.31 Phosphatidylglycerol (Ecoli) + 0.01 Phosphatidylglycine SA + 0.01 Phosphatidylleucine SA + 0.15 Phosphatidyllysine SA + 2.86 Minor teichoic acid (acetylgalactosamine glucose phosphate, n=30)
